Mechanism of muscle protein synthesis inhibition by GCs
Psychological stress and aging: role of glucocorticoids (GCs). K. M. Mehedi Hasan, et al. Age (Dordr). 2012 Dec;34(6):1421-1433. PMC3528378, F3

Mechanism of muscle protein synthesis inhibition by GCs. Generally PI3K phosphorylates phosphatidylinositol 4, 5-bisphosphate (PIP2) to PIP3 which follow the Akt/PKB pathways for protein synthesis. But stress induced activated GRs negatively (−) regulate PI3K and block (X) the phosphorylation of PIP2. Consequently, the normal pathway falls down and depletion of protein synthesis

Automatic matches of the figure's words to Homo sapiens gene names (unchecked): IGF1, PDK1, MTOR, EIF4E
